C17orf100 (Homo sapiens): relations recorded in Comparative Toxicogenomics Database
Gene-to-gene relations here were derived automatically, often by joining two papers through a shared chemical. They need not mean that one gene acts on the other.

C17orf100 is affected by FR900359 [PMID 37730182]; caffeine [PMID 35688186]; sodium arsenite [PMID 33939924].
C17orf100 is in a complex with CAPRIN1.